Organism: Bacillus cytotoxicus (strain DSM 22905 / CIP 110041 / 391-98 / NVH 391-98)

Member: GTP 3',8-cyclase, gene moaA (Bcer98_3397), UniProt A7GU01, EC 4.1.99.22
  GTP + AH2 + S-adenosyl-L-methionine = (8S)-3',8-cyclo-7,8-dihydroguanosine 5'-triphosphate + 5'-deoxyadenosine + L-methionine + A + H(+) [RHEA:49576]
  Cofactors: [4Fe-4S] cluster
  Function: Catalyzes the cyclization of GTP to (8S)-3',8-cyclo-7,8-dihydroguanosine 5'-triphosphate.
  Evidence for the pathway: by sequence model
Member: Cyclic pyranopterin monophosphate synthase, gene moaC (Bcer98_3395), UniProt A7GTZ9, EC 4.6.1.17
  (8S)-3',8-cyclo-7,8-dihydroguanosine 5'-triphosphate = cyclic pyranopterin phosphate + diphosphate [RHEA:49580]
  Evidence for the pathway: by sequence model

Pathway: molybdopterin biosynthesis (cofactor biosynthesis) in Bacillus cytotoxicus (strain DSM 22905 / CIP 110041 / 391-98 / NVH 391-98).
